NADH-quinone oxidoreductase subunit A (nuoA, PA2637); also called NADH dehydrogenase I subunit A, NDH-1 subunit A, NUO1

Organism: Pseudomonas aeruginosa PAO1
Location: Cell inner membrane; Multi-pass membrane protein
General function: Involved in oxidoreductase activity, acting on NADH or NADPH
Specific function: NDH-1 shuttles electrons from NADH, via FMN and iron- sulfur (Fe-S) centers, to quinones in the respiratory chain. The immediate electron acceptor for the enzyme in this species is believed to be ubiquinone. Couples the redox reaction to proton translocation (for every two electrons transferred, four hydrogen ions are translocated across the cytoplasmic membrane), and thus conserves the redox energy in a proton gradient

Reactions:
Ubiquinol-8 + Acceptor <=> Ubiquinone-1 + Reduced acceptor
"a menaquinone" + 4 Hydrogen ion + NADH => "a menaquinol" + NAD
4 Hydrogen ion + NADH + "a menaquinone" => NAD + "a menaquinol"
NADH + Hydrogen ion + ETR-Quinones => NAD+ + ETR-Quinols

Metabolites:
2-Demethylmenaquinol 8; 2-Demethylmenaquinone 8; Hydrogen ion; Hydroquinone; Menaquinol 8; NAD; NADH; Quinone; Ubiquinol-1; Ubiquinol-8; Ubiquinone-1; Ubiquinone-8

Gene Ontology:
Function: catalytic activity; NADH dehydrogenase (quinone) activity; NADH dehydrogenase (ubiquinone) activity; NADH dehydrogenase activity; oxidoreductase activity; oxidoreductase activity, acting on NADH or NADPH
Process: metabolic process; oxidation reduction